Curated chemical-gene interactions, Comparative Toxicogenomics Database
Organism: Cricetulus griseus

Interactions in context:
- NR3C1 protein mutant form results in decreased susceptibility to the compound (PMID 28803809)

Compound: Wastewater (MeSH D062065)
